Insulin signal pathway and insulin insensitive
Hypoglycemic herbs and their action mechanisms. Hongxiang Hui, et al. Chin Med. 2009;4:11-11. PMC2704217, F2

Insulin signal pathway and insulin insensitive. The inner part of IR reveals a tyrosine kinase activity and coupled with proteins of Src-homology-collagen-like protein (SHC) and multifunctional docking proteins IRS-1 and IRS-2. The interaction of insulin and IR activates its tyrosine activity and phosphorylates the coupled SHC and subsequently activates, in turn, a series of signal proteins, including the growth factor receptor-binding protein 2 (Grb2), and the ras small guanosine 5'-triphosphate-binding protein. The in turn signaling leads to an activation of the MAPK cascade involved in mitogenesis and the open status of a hexose transporter protein (GLUTs), which is located in the cell membrane and is the only pump to take into glucose for cells. The decreased serine/threonine phosphorylation of IR, inactivates hexokinase and glycogen synthase, as well as defects in the phosphorylation of glucose transporter protein (GLUT4) and genetic primary defect in mitochondrial fatty acid oxidation, leading to insulin resistance and an increase of triglyceride synthesis contribute to this insulin insensitivity. The action sites of hypoglycemia herbs are indicated with an arrow.
